L-rhamnose isomerase (rhaA, b3903, UniProt P32170)

Organism: Escherichia coli K-12 MG1655
EC: 5.3.1.14
Location: Cytoplasm (Probable)
General function: Involved in L-rhamnose isomerase activity
Specific function: L-rhamnose = L-rhamnulose

Reactions
L-Lyxose => L-Threo-2-pentulose (PMID 21988831)
alpha-L-Rhamnose <=> L-Rhamnulose (R02437)
alpha-L-Rhamnose => L-Rhamnulose (PMID 22102590)
beta-L-Rhamnose => keto-L-rhamnulose
β-L-lyxopyranose <=> L-Threo-2-pentulose

Pathways
Fructose and mannose metabolism (ec00051); Microbial metabolism in diverse environments (ec01120)

Metabolites
alpha-L-Rhamnose; beta-L-Rhamnose; L-Lyxose; L-Rhamnose; L-Rhamnulose; L-Threo-2-pentulose

Gene Ontology
Function: binding; catalytic activity; cation binding; intramolecular oxidoreductase activity; intramolecular oxidoreductase activity, interconverting aldoses and ketoses; ion binding; isomerase activity; L-rhamnose isomerase activity; manganese ion binding; metal ion binding; transition metal ion binding
Process: alcohol metabolic process; hexose metabolic process; metabolic process; monosaccharide metabolic process; rhamnose metabolic process; small molecule metabolic process

References
PMID 9278503, PMID 8230210, PMID 16738553, PMID 10852886, PMID 10891278, PMID 8396120, PMID 8346018, PMID 16397293